One subsystem of Scott2024 - Genome-scale metabolic model of Clostridium luticellarii (BioModels MODEL2411260001), a genome-scale metabolic model of Clostridium luticellarii: 2 reactions and 2 genes.
The model assigns no subsystems; reactions are grouped by the KEGG pathway of their KEGG reaction, so a group may be only a fragment of its pathway.

reaction | equation | compartment | EC | gene rule | PMID
Tyrosine transaminase | 2-Oxoglutarate + L-Tyrosine ⇌ 3-(4-Hydroxyphenyl)pyruvate + L-Glutamate | cytosol | 2.6.1.57, 2.6.1.5, 2.6.1.9, 2.6.1.1 | CLJU_RS02275 [PRR85721.1] | -
Prephenate dehydrogenase | Nicotinamide adenine dinucleotide + Prephenate → 3-(4-Hydroxyphenyl)pyruvate + CO2 + Nicotinamide adenine dinucleotide - reduced | cytosol | 1.3.1.12 | PRR82876.1 | -

Genes: CLJU_RS02275, PRR82876.1

Subsystem: Novobiocin biosynthesis